# Acsl6, acyl-CoA synthetase long-chain family member 6 (Rattus norvegicus)

Lipid-related gene in the LIPID MAPS Proteome Database (LMP012893). Gene ID 117243. UniProt P33124.

Synonyms: Facl6; Lacsl;
Alternate names: long-chain-fatty-acid--CoA ligase 6; LACS 6; long-chain acyl-CoA synthetase 6; fatty acid Coenzyme A ligase, long chain 6; long-chain-fatty-acid--CoA ligase, brain isozyme;
Map Location: 10q22
EC Number: 6.2.1.3
Summary: catalyzes the ligation of long chain fatty acids with coenzyme A to produce long chain acyl-CoAs in fatty acid metabolism [RGD, Feb 2006]
Biophysicochemical Properties: Kinetic parameters: KM=12210 uM for ATP (Isoform 1) ; KM=4.7 uM for CoA (Isoform 1) ; KM=6.0 uM for palmitate (Isoform 1) ; KM=3.0 uM for oleate (Isoform 1) ; KM=9.7 uM for arachidonate (Isoform 1) ; KM=1480 uM for ATP (Isoform 2) ; KM=2.4 uM for CoA (Isoform 2) ; KM=3.6 uM for palmitate (Isoform 2) ; KM=5.3 uM for oleate (Isoform 2) ; KM=6.5 uM for arachidonate (Isoform 2) ; Vmax=208 nmol/min/mg enzyme with palmitate as substrate (Isoform 1) ; Vmax=153 nmol/min/mg enzyme with oleate as substrate (Isoform 1) ; Vmax=139 nmol/min/mg enzyme with arachidonate as substrate (Isoform 1) ; Vmax=739 nmol/min/mg enzyme with palmitate as substrate (Isoform 2) ; Vmax=1088 nmol/min/mg enzyme with oleate as substrate (Isoform 2) ; Vmax=1212 nmol/min/mg enzyme with arachidonate as substrate (Isoform 2) ;
Catalytic Activity: ATP + a long-chain fatty acid + CoA = AMP + diphosphate + an acyl-CoA.
Cofactor: Name=Mg(2+); Xref=ChEBI:CHEBI:18420;
Function: Activation of long-chain fatty acids for both synthesis of cellular lipids, and degradation via beta-oxidation. Plays an important role in fatty acid metabolism in brain and the acyl-CoAs produced may be utilized exclusively for the synthesis of the brain lipid.
Similarity: Belongs to the ATP-dependent AMP-binding enzyme family
Subcellular Location: Mitochondrion outer membrane ; Single-pass type III membrane protein . Peroxisome membrane ; Single-pass type III membrane protein {ECO:0000250}. Microsome membrane ; Single-pass type III membrane protein . Endoplasmic reticulum membrane ; Single-pass type III membrane protein .
Tissue Specificity: Expressed predominantly in brain and, to a much lesser extent, in heart and adrenal.
KEGG pathways: Adipocytokine signaling pathway; Fatty acid biosynthesis; Fatty acid degradation; Fatty acid metabolism; Metabolic pathways; PPAR signaling pathway; Peroxisome; beta-Oxidation, acyl-CoA synthesis
Reactome pathways: Fatty Acyl-CoA Biosynthesis; Fatty acid, triacylglycerol, and ketone body metabolism; Metabolism; Metabolism of lipids and lipoproteins; Synthesis of very long-chain fatty acyl-CoAs; Triglyceride Biosynthesis
GO function: ATP binding (IEA); long-chain fatty acid-CoA ligase activity (IDA); protein homodimerization activity (IDA)
GO process: cellular response to insulin stimulus (IEP); fatty acid transport (IGI); long-chain fatty acid metabolic process (IDA); neuroblast proliferation (IEA); neuron development (IEP); phospholipid biosynthetic process (IMP); positive regulation of neuron projection development (IMP); positive regulation of plasma membrane long-chain fatty acid transport (IMP); positive regulation of triglyceride biosynthetic process (IGI); response to gravity (IEP); response to hypoxia (IEP); response to nutrient (IEP); response to steroid hormone (IEP); triglyceride metabolic process (IGI)
GO component: endoplasmic reticulum (IEA); integral component of membrane (IEA); mitochondrial outer membrane (IEA); nucleus (IDA); peroxisome (IEA)
Domains: AMP-binding, conserved site; AMP-dependent synthetase/ligase